Alteration of NFKB and ERK signaling pathways during HSV-1 infection and MG132-treatment
MG132 exerts anti-viral activity against HSV-1 by overcoming virus-mediated suppression of the ERK signaling pathway. Hanako Ishimaru, et al. Sci Rep. 2020;10:6671. PMC7174428, Figure 11

Model of alteration of NF-κB and ERK signaling pathways during HSV-1 infection and MG132-treatment. When an HSV-1 virion infects the host cell, it activates NF-κB signaling through IκBα destabilization, but suppresses c-Raf-MEK1/2-ERK1/2 signaling by proteasome-mediated downregulation of Ras-GRF2. However, MG132-treatment during HSV-infection suppresses HSV-induced NF-κB activation, whereas MG132 overcomes HSV-1 suppression of ERK signaling. The inhibition of ERK by PD98059 facilitates viral replication, whereas NF-κB suppression by BAY11-7082 has no effect. In sum, MG132 activates ERK signaling and thereby reduces viral replication, demonstrating anti-HSV-1 activity. HSV-1-mediated NF-κB activation might be involved in cellular functions such as innate immune responses.
